HACE1 (Homo sapiens): relations recorded in Comparative Toxicogenomics Database
Pathway Commons computed the links between genes from records about chemicals. Many just mean that two genes share a chemical or a treatment in the cited papers.

HACE1 has its state changed by AQP7 [PMID 11972053, 32406909]; AQP9 [PMID 11972053, 19341753, 32406909]; AS3MT [PMID 28537708, 32406909]; CTSL [PMID 23968587, 32406909]; GSTO1 [PMID 16930657, 32406909]; PNP [PMID 12928150, 19248796, 32406909]; SLCO1B1 [PMID 16479312, 32406909].
HACE1 is affected by 2,2',4,4'-Tetrabromodiphenyl ether [PMID 31675489]; 2,4,6-tribromophenol [PMID 31675489]; 2,4-dibromophenyl 2,4,6-tribromophenyl ether [PMID 31675489]; 3,3',5,5'-tetrabromobisphenol A [PMID 31675489]; CGP 52608 [PMID 28238834]; N(alpha)-methyl-L-tryptophan [PMID 31054353]; Resveratrol [PMID 23557933]; aristolochic acid A [PMID 33212167]; arsenite(3-) [PMID 32406909]; atrazine [PMID 22378314]; benzo[a]pyrene [PMID 27901495]; bisphenol A [PMID 27685785, 31601247]; caffeine [PMID 35688186]; copper(II) sulfate [PMID 19549813]; cyclosporin A [PMID 25562108]; decabromodiphenyl ether [PMID 31675489]; ethyl methanesulfonate [PMID 23649840]; fulvestrant [PMID 31601247]; indometacin [PMID 16984733]; methyl methanesulfonate [PMID 23649840]; valproic acid [PMID 23179753, 25979313, 29154799].
HACE1 is in a complex with G3BP1; RORA.